Operon: tehAB
Species: Escherichia coli K-12 MG1655
Database: RegulonDB 14.5
Location: 1500573-1502155, forward strand
Promoter sequences: the transcription start is the capital letter

Genes in order:
1. tehA (b1429): tellurite resistance protein
2. tehB (b1430): tellurite methyltransferase

Transcription units:
- tehA, tehB, from promoter tehAp, start -37 from tehA, sequence taaccgtagcaaattctgcggctctggctatgctcgagaaaattccataaaatgcatttcAaatatactttataaattaaa; repressed by NsrR. Weak evidence, PMID 2060788, 17426813.
